A compound

[Properties]
- Formula: C11H19NO6
- Exact mass: 261.1212
- Mol weight: 261.27

This compound is Mycosporine.
KEGG compound C10607

[Cross-references]
- CAS: 59719-29-8
- PubChem: 12790
- KNApSAcK: C00002352
- NIKKAJI: J18.340G J667.925K
